Relations of Homo sapiens SPATA6L in Comparative Toxicogenomics Database, through Pathway Commons
This database curates links between chemicals and genes. Its gene-to-gene pairs are inferred by rule, often only because both genes are linked to the same chemical, so the cited papers may not show a direct effect.

SPATA6L has its expression controlled by NOG [PMID 27188386]; TGFB1 [PMID 30165855].
SPATA6L is affected by 17beta-estradiol [PMID 30165855]; aflatoxin B1 [PMID 27153756]; aristolochic acid A [PMID 33212167]; benzo[a]pyrene [PMID 27901495]; dorsomorphin [PMID 27188386]; mercury dichloride [PMID 27188386]; nickel atom [PMID 24768652, 25583101]; silicon dioxide [PMID 25895662]; sodium arsenite [PMID 34032870]; testosterone [PMID 33359661]; urethane [PMID 28818685]; valproic acid [PMID 25979313, 28001369].